iECABU_c1320: Transport, Inner Membrane (part 1 of 2)
Organism: Escherichia coli ABU 83972
326 reactions and 231 genes.

reaction | equation | compartment | EC | gene rule | PMID
2-Acyl-sn-glycero-3-phosphoglycerol (n-C18:0) transporter via facilitated diffusion (periplasm) | 2-Acyl-sn-glycero-3-phosphoglycerol (n-C18:0) [periplasm] => 2-Acyl-sn-glycero-3-phosphoglycerol (n-C18:0) [cytosol] | several | - | lplT [ECABU_c31320] | -
2-Acyl-sn-glycero-3-phosphoglycerol (n-C18:1) transporter via facilitated diffusion (periplasm) | 2-Acyl-sn-glycero-3-phosphoglycerol (n-C18:1) [periplasm] => 2-Acyl-sn-glycero-3-phosphoglycerol (n-C18:1) [cytosol] | several | - | lplT [ECABU_c31320] | -
1,2 diacylglycerol transport via flipping (periplasm to cytoplasm, n-C12:0) | 1,2-Diacyl-sn-glycerol (didodecanoyl, n-C12:0) [periplasm] => 1,2-Diacyl-sn-glycerol (didodecanoyl, n-C12:0) [cytosol] | several | - | - | -
1,2 diacylglycerol transport via flipping (periplasm to cytoplasm, n-C14:0) | 1,2-Diacyl-sn-glycerol (ditetradecanoyl, n-C14:0) [periplasm] => 1,2-Diacyl-sn-glycerol (ditetradecanoyl, n-C14:0) [cytosol] | several | - | - | -
1,2 diacylglycerol transport via flipping (periplasm to cytoplasm, n-C14:1) | 1,2-Diacyl-sn-glycerol (ditetradec-7-enoyl, n-C14:1) [periplasm] => 1,2-Diacyl-sn-glycerol (ditetradec-7-enoyl, n-C14:1) [cytosol] | several | - | - | -
1,2 diacylglycerol transport via flipping (periplasm to cytoplasm, n-C16:0) | 1,2-Diacyl-sn-glycerol (dihexadecanoyl, n-C16:0) [periplasm] => 1,2-Diacyl-sn-glycerol (dihexadecanoyl, n-C16:0) [cytosol] | several | - | - | -
1,2 diacylglycerol transport via flipping (periplasm to cytoplasm, n-C16:1) | 1,2-Diacyl-sn-glycerol (dihexadec-9-enoyl, n-C16:1) [periplasm] => 1,2-Diacyl-sn-glycerol (dihexadec-9-enoyl, n-C16:1) [cytosol] | several | - | - | -
1,2 diacylglycerol transport via flipping (periplasm to cytoplasm, n-C18:0) | 1,2-Diacyl-sn-glycerol (dioctadecanoyl, n-C18:0) [periplasm] => 1,2-Diacyl-sn-glycerol (dioctadecanoyl, n-C18:0) [cytosol] | several | - | - | -
1,2 diacylglycerol transport via flipping (periplasm to cytoplasm, n-C18:1) | 1,2-Diacyl-sn-glycerol (dioctadec-11-enoyl, n-C18:1) [periplasm] => 1,2-Diacyl-sn-glycerol (dioctadec-11-enoyl, n-C18:1) [cytosol] | several | - | - | -
(R)-Propane-1,2-diol facilitated transport (periplasm) | (R)-Propane-1,2-diol [periplasm] <=> (R)-Propane-1,2-diol [cytosol] | several | - | - | -
(S)-Propane-1,2-diol facilitated transport (periplasm) | (S)-Propane-1,2-diol [periplasm] <=> (S)-Propane-1,2-diol [cytosol] | several | - | - | -
1,4-alpha-D-glucan transport via ABC system (periplasm) | 1,4-alpha-D-glucan [periplasm] + ATP [cytosol] + H2O [cytosol] => 1,4-alpha-D-glucan [cytosol] + ADP [cytosol] + H+ [cytosol] + Phosphate [cytosol] | several | - | malE [ECABU_c45590] and malF [ECABU_c45580] and malG [ECABU_c45570] and malK [ECABU_c45600] | -
2,3-diaminopropionate transport in via proton symport | 2,3-diaminopropionate [periplasm] + H+ [periplasm] => 2,3-diaminopropionate [cytosol] + H+ [cytosol] | several | - | - | -
3-hydroxypropionate transport via proton symport (periplasm) | 3-Hydroxypropanoate [cytosol] + H+ [cytosol] => 3-Hydroxypropanoate [periplasm] + H+ [periplasm] | several | - | - | -
2-Acyl-sn-glycero-3-phosphatidate (n-C12:0) transporter via facilitated diffusion (periplasm) | 2-dodecanoyl-sn-glycerol 3-phosphate [periplasm] => 2-dodecanoyl-sn-glycerol 3-phosphate [cytosol] | several | - | lplT [ECABU_c31320] | -
2-Acyl-sn-glycero-3-phosphatidate (n-C14:0) transporter via facilitated diffusion (periplasm) | 2-tetradecanoyl-sn-glycerol 3-phosphate [periplasm] => 2-tetradecanoyl-sn-glycerol 3-phosphate [cytosol] | several | - | lplT [ECABU_c31320] | -
2-Acyl-sn-glycero-3-phosphatidate (n-C14:1) transporter via facilitated diffusion (periplasm) | 2-tetradec-7-enoyl-sn-glycerol 3-phosphate [periplasm] => 2-tetradec-7-enoyl-sn-glycerol 3-phosphate [cytosol] | several | - | lplT [ECABU_c31320] | -
2-Acyl-sn-glycero-3-phosphatidate (n-C16:0) transporter via facilitated diffusion (periplasm) | 2-hexadecanoyl-sn-glycerol 3-phosphate [periplasm] => 2-hexadecanoyl-sn-glycerol 3-phosphate [cytosol] | several | - | lplT [ECABU_c31320] | -
2-Acyl-sn-glycero-3-phosphatidate (n-C16:1) transporter via facilitated diffusion (periplasm) | 2-hexadec-9-enoyl-sn-glycerol 3-phosphate [periplasm] => 2-hexadec-9-enoyl-sn-glycerol 3-phosphate [cytosol] | several | - | lplT [ECABU_c31320] | -
2-Acyl-sn-glycero-3-phosphatidate (n-C18:0) transporter via facilitated diffusion (periplasm) | 2-octadecanoyl-sn-glycerol 3-phosphate [periplasm] => 2-octadecanoyl-sn-glycerol 3-phosphate [cytosol] | several | - | lplT [ECABU_c31320] | -
2-Acyl-sn-glycero-3-phosphatidate (n-C18:1) transporter via facilitated diffusion (periplasm) | 2-octadec-11-enoyl-sn-glycerol 3-phosphate [periplasm] => 2-octadec-11-enoyl-sn-glycerol 3-phosphate [cytosol] | several | - | lplT [ECABU_c31320] | -
2-Acyl-sn-glycero-3-phosphoethanolamine (n-C12:0) transporter via facilitated diffusion (periplasm) | 2-Acyl-sn-glycero-3-phosphoethanolamine (n-C12:0) [periplasm] => 2-Acyl-sn-glycero-3-phosphoethanolamine (n-C12:0) [cytosol] | several | - | lplT [ECABU_c31320] | -
2-Acyl-sn-glycero-3-phosphoethanolamine (n-C14:0) transporter via facilitated diffusion (periplasm) | 2-Acyl-sn-glycero-3-phosphoethanolamine (n-C14:0) [periplasm] => 2-Acyl-sn-glycero-3-phosphoethanolamine (n-C14:0) [cytosol] | several | - | lplT [ECABU_c31320] | -
2-Acyl-sn-glycero-3-phosphoethanolamine (n-C14:1) transporter via facilitated diffusion (periplasm) | 2-Acyl-sn-glycero-3-phosphoethanolamine (n-C14:1) [periplasm] => 2-Acyl-sn-glycero-3-phosphoethanolamine (n-C14:1) [cytosol] | several | - | lplT [ECABU_c31320] | -
2-Acyl-sn-glycero-3-phosphoethanolamine (n-C16:0) transporter via facilitated diffusion (periplasm) | 2-Acyl-sn-glycero-3-phosphoethanolamine (n-C16:0) [periplasm] => 2-Acyl-sn-glycero-3-phosphoethanolamine (n-C16:0) [cytosol] | several | - | lplT [ECABU_c31320] | -
2-Acyl-sn-glycero-3-phosphoethanolamine (n-C16:1) transporter via facilitated diffusion (periplasm) | 2-Acyl-sn-glycero-3-phosphoethanolamine (n-C16:1) [periplasm] => 2-Acyl-sn-glycero-3-phosphoethanolamine (n-C16:1) [cytosol] | several | - | lplT [ECABU_c31320] | -
2-Acyl-sn-glycero-3-phosphoethanolamine (n-C18:0) transporter via facilitated diffusion (periplasm) | 2-Acyl-sn-glycero-3-phosphoethanolamine (n-C18:0) [periplasm] => 2-Acyl-sn-glycero-3-phosphoethanolamine (n-C18:0) [cytosol] | several | - | lplT [ECABU_c31320] | -
2-Acyl-sn-glycero-3-phosphoethanolamine (n-C18:1) transporter via facilitated diffusion (periplasm) | 2-Acyl-sn-glycero-3-phosphoethanolamine (n-C18:1) [periplasm] => 2-Acyl-sn-glycero-3-phosphoethanolamine (n-C18:1) [cytosol] | several | - | lplT [ECABU_c31320] | -
2-Acyl-sn-glycero-3-phosphoglycerol (n-C12:0) transporter via facilitated diffusion (periplasm) | 2-Acyl-sn-glycero-3-phosphoglycerol (n-C12:0) [periplasm] => 2-Acyl-sn-glycero-3-phosphoglycerol (n-C12:0) [cytosol] | several | - | lplT [ECABU_c31320] | -
2-Acyl-sn-glycero-3-phosphoglycerol (n-C14:0) transporter via facilitated diffusion (periplasm) | 2-Acyl-sn-glycero-3-phosphoglycerol (n-C14:0) [periplasm] => 2-Acyl-sn-glycero-3-phosphoglycerol (n-C14:0) [cytosol] | several | - | lplT [ECABU_c31320] | -
2-Acyl-sn-glycero-3-phosphoglycerol (n-C14:1) transporter via facilitated diffusion (periplasm) | 2-Acyl-sn-glycero-3-phosphoglycerol (n-C14:1) [periplasm] => 2-Acyl-sn-glycero-3-phosphoglycerol (n-C14:1) [cytosol] | several | - | lplT [ECABU_c31320] | -
2-Acyl-sn-glycero-3-phosphoglycerol (n-C16:0) transporter via facilitated diffusion (periplasm) | 2-Acyl-sn-glycero-3-phosphoglycerol (n-C16:0) [periplasm] => 2-Acyl-sn-glycero-3-phosphoglycerol (n-C16:0) [cytosol] | several | - | lplT [ECABU_c31320] | -
2-Acyl-sn-glycero-3-phosphoglycerol (n-C16:1) transporter via facilitated diffusion (periplasm) | 2-Acyl-sn-glycero-3-phosphoglycerol (n-C16:1) [periplasm] => 2-Acyl-sn-glycero-3-phosphoglycerol (n-C16:1) [cytosol] | several | - | lplT [ECABU_c31320] | -
Acetaldehyde reversible transport (periplasm) | Acetaldehyde [periplasm] <=> Acetaldehyde [cytosol] | several | - | none (spontaneous) | -
5-Dehydro-D-gluconate transport via proton symport, reversible (periplasm) | 5-Dehydro-D-gluconate [periplasm] + H+ [periplasm] <=> 5-Dehydro-D-gluconate [cytosol] + H+ [cytosol] | several | - | idnT [ECABU_c48300] | -
5-Methylthio-D-ribose transport via proton symport (periplasm) | 5-Methylthio-D-ribose [cytosol] + H+ [cytosol] => 5-Methylthio-D-ribose [periplasm] + H+ [periplasm] | several | - | - | -
N-Acetyl-D-glucosamine transport via PEP:Pyr PTS  (periplasm) | N-Acetyl-D-glucosamine [periplasm] + Phosphoenolpyruvate [cytosol] => N-Acetyl-D-glucosamine 6-phosphate [cytosol] + Pyruvate [cytosol] | several | - | (crr [ECABU_c27380] and ECABU_c13150 and ptsH [ECABU_c27360] and ptsI [ECABU_c27370]) or (nagE [ECABU_c07240] and ptsH [ECABU_c27360] and ptsI [ECABU_c27370]) | -
Pyruvate reversible transport via proton symport (periplasm) | H+ [periplasm] + Pyruvate [periplasm] <=> H+ [cytosol] + Pyruvate [cytosol] | several | - | - | -
N-acetyl-D-mannosamine transport via PTS  (periplasm) | N-Acetyl-D-mannosamine [periplasm] + Phosphoenolpyruvate [cytosol] => N-Acetyl-D-mannosamine 6-phosphate [cytosol] + Pyruvate [cytosol] | several | - | manX [ECABU_c20760] and manY [ECABU_c20770] and manZ [ECABU_c20780] and ptsH [ECABU_c27360] and ptsI [ECABU_c27370] | -
N-acetylmuramate transport via PEP:Pyr PTS (periplasm) | N-Acetylmuramate [periplasm] + Phosphoenolpyruvate [cytosol] => N-acetylmuramate 6-phosphate [cytosol] + Pyruvate [cytosol] | several | - | crr [ECABU_c27380] and murP [ECABU_c27480] and ptsH [ECABU_c27360] and ptsI [ECABU_c27370] | -
N-acetylneuraminate proton symport (periplasm) | N-Acetylneuraminate [periplasm] + H+ [periplasm] => N-Acetylneuraminate [cytosol] + H+ [cytosol] | several | - | nanT [ECABU_c36320] | -
Acetoacetate transport via proton symport  (periplasm) | Acetoacetate [periplasm] + H+ [periplasm] <=> Acetoacetate [cytosol] + H+ [cytosol] | several | - | atoE [ECABU_c25590] | -
O-Acetyl-L-serine export via facilitated transport | O-Acetyl-L-serine [cytosol] => O-Acetyl-L-serine [periplasm] | several | - | yfiK [ECABU_c28800] or eamA [ECABU_c17650] | -
Acetate reversible transport via proton symport (periplasm) | Acetate [periplasm] + H+ [periplasm] <=> Acetate [cytosol] + H+ [cytosol] | several | - | - | -
Na+/Acetate symport (periplasm) | Acetate [periplasm] + Sodium [periplasm] => Acetate [cytosol] + Sodium [cytosol] | several | - | actP [ECABU_c46120] | -
Adenine transport via proton symport (reversible) (periplasm) | Adenine [periplasm] + H+ [periplasm] <=> Adenine [cytosol] + H+ [cytosol] | several | - | yicE [ECABU_c41130] or yicO [ECABU_c41500] | -
2-oxoglutarate reversible transport via symport (periplasm) | 2-Oxoglutarate [periplasm] + H+ [periplasm] <=> 2-Oxoglutarate [cytosol] + H+ [cytosol] | several | - | kgtP [ECABU_c28890] | -
D-alanyl-D-alanine (DalaDala) transport via ABC system (periplasm) | D-Alanyl-D-alanine [periplasm] + ATP [cytosol] + H2O [cytosol] => ADP [cytosol] + D-Alanyl-D-alanine [cytosol] + H+ [cytosol] + Phosphate [cytosol] | several | - | dppA [ECABU_c39860] and dppB [ECABU_c39850] and dppC [ECABU_c39840] and dppD [ECABU_c39830] and dppF [ECABU_c39820] | -
Adenosine transport in via proton symport (periplasm) | Adenosine [periplasm] + H+ [periplasm] => Adenosine [cytosol] + H+ [cytosol] | several | - | nupG [ECABU_c32520] or nupC [ECABU_c27140] | -
Adenosine transport in via proton symport (periplasm) | Adenosine [periplasm] + H+ [periplasm] <=> Adenosine [cytosol] + H+ [cytosol] | several | - | xapB [ECABU_c27260] | -
L-alanine transport via ABC system (periplasm) | L-Alanine [periplasm] + ATP [cytosol] + H2O [cytosol] => ADP [cytosol] + L-Alanine [cytosol] + H+ [cytosol] + Phosphate [cytosol] | several | - | livF [ECABU_c38840] and livG [ECABU_c38850] and livH [ECABU_c38870] and livJ [ECABU_c38900] and livM [ECABU_c38860] | -
L-alanine transport in via proton symport (periplasm) | L-Alanine [periplasm] + H+ [periplasm] <=> L-Alanine [cytosol] + H+ [cytosol] | several | - | - | -
Adenosylcobalamin transport via ABC system (periplasm) | Adenosylcobalamin [periplasm] + ATP [cytosol] + H2O [cytosol] => Adenosylcobalamin [cytosol] + ADP [cytosol] + H+ [cytosol] + Phosphate [cytosol] | several | - | btuC [ECABU_c19660] and btuD [ECABU_c19640] and btuF [ECABU_c01720] | -
L-alanine transport in via proton symport (periplasm) | L-Alanine [periplasm] + H+ [periplasm] => L-Alanine [cytosol] + H+ [cytosol] | several | - | cycA [ECABU_c47780] | -
L-alanine transport in via sodium symport (periplasm) | L-Alanine [periplasm] + Sodium [periplasm] => L-Alanine [cytosol] + Sodium [cytosol] | several | - | yaaJ [ECABU_c00080] | -
Allantoin transport in via proton symport (periplasm) | Allantoin [periplasm] + H+ [periplasm] <=> Allantoin [cytosol] + H+ [cytosol] | several | - | allP [ECABU_c05900] | -
D-allose transport via ABC system (periplasm) | D-Allose [periplasm] + ATP [cytosol] + H2O [cytosol] => ADP [cytosol] + D-Allose [cytosol] + H+ [cytosol] + Phosphate [cytosol] | several | - | alsA [ECABU_c46410] and alsB [ECABU_c46420] and alsC [ECABU_c46400] | -
L-ascorbate transport via PEP:Pyr PTS (periplasm) | L-Ascorbate [periplasm] + Phosphoenolpyruvate [cytosol] => L-ascorbate-6-phosphate [cytosol] + Pyruvate [cytosol] | several | - | ptsH [ECABU_c27360] and ptsI [ECABU_c27370] and ulaC [ECABU_c47530] and ulaB [ECABU_c47520] and ulaA [ECABU_c47510] | -
L-asparagine transport via ABC system (periplasm) | L-Asparagine [periplasm] + ATP [cytosol] + H2O [cytosol] => ADP [cytosol] + L-Asparagine [cytosol] + H+ [cytosol] + Phosphate [cytosol] | several | - | - | -
L-asparagine reversible transport via proton symport (periplasm) | L-Asparagine [periplasm] + H+ [periplasm] <=> L-Asparagine [cytosol] + H+ [cytosol] | several | - | ansP [ECABU_c16820] | -
L-aspartate transport via ABC system (periplasm) | L-Aspartate [periplasm] + ATP [cytosol] + H2O [cytosol] => ADP [cytosol] + L-Aspartate [cytosol] + H+ [cytosol] + Phosphate [cytosol] | several | 3.6.3.21 | gltI [ECABU_c07020] and gltJ [ECABU_c07010] and gltK [ECABU_c07000] and gltL [ECABU_c06990] | -
L-aspartate transport in via proton symport (periplasm) | L-Aspartate [periplasm] + H+ [periplasm] <=> L-Aspartate [cytosol] + H+ [cytosol] | several | - | - | -
Aspartate transport via proton symport (2 H) (periplasm) | L-Aspartate [periplasm] + 2 H+ [periplasm] => L-Aspartate [cytosol] + 2 H+ [cytosol] | several | - | dctA [ECABU_c39670] | -
L-asparate transport via proton symport (3 H) (periplasm) | L-Aspartate [periplasm] + 3 H+ [periplasm] => L-Aspartate [cytosol] + 3 H+ [cytosol] | several | - | dcuA [ECABU_c46920] or dcuB [ECABU_c46750] | -
Aerobactin transport via ABC system (periplasm) | Aerobactin [periplasm] + ATP [cytosol] + H2O [cytosol] => ADP [cytosol] + Aerobactin [cytosol] + H+ [cytosol] + Phosphate [cytosol] | several | - | fhuB [ECABU_c01670] and fhuC [ECABU_c01650] and fhuD [ECABU_c01660] | -
L-aspartate transport in via proton symport (periplasm) | L-Aspartate [periplasm] + H+ [periplasm] => L-Aspartate [cytosol] + H+ [cytosol] | several | - | gltP [ECABU_c46220] | -
Arbutin transport via PEP:Pyr PTS (periplasm) | Arbutin [periplasm] + Phosphoenolpyruvate [cytosol] => Arbutin 6-phosphate [cytosol] + Pyruvate [cytosol] | several | - | bglF [ECABU_c42040] and ptsH [ECABU_c27360] and ptsI [ECABU_c27370] | -
Beta-alanine transport in via proton symport (periplasm) | Beta-Alanine [periplasm] + H+ [periplasm] => Beta-Alanine [cytosol] + H+ [cytosol] | several | - | cycA [ECABU_c47780] | -
Biotin transport via proton symport (periplasm) | Biotin [periplasm] + H+ [periplasm] => Biotin [cytosol] + H+ [cytosol] | several | - | - | -
Chitobiose transport via PEP:Pyr PTS (periplasm) | N,N'-diacetylchitobiose [periplasm] + Phosphoenolpyruvate [cytosol] => Diacetylchitobiose-6-phosphate [cytosol] + Pyruvate [cytosol] | several | - | ptsI [ECABU_c27370] | -
Butanesulfonate transport via ABC system (periplasm) | ATP [cytosol] + Butanesulfonate [periplasm] + H2O [cytosol] => ADP [cytosol] + Butanesulfonate [cytosol] + H+ [cytosol] + Phosphate [cytosol] | several | - | (ssuA [ECABU_c09750] and ssuB [ECABU_c09720] and ssuC [ECABU_c09730]) or (tauA [ECABU_c04460] and tauB [ECABU_c04470] and tauC [ECABU_c04480]) | -
Butyrate transport via proton symport, reversible (periplasm) | Butyrate (n-C4:0) [periplasm] + H+ [periplasm] <=> Butyrate (n-C4:0) [cytosol] + H+ [cytosol] | several | - | atoE [ECABU_c25590] | -
Cobinamide transport via ABC system (uptake, periplasm) | ATP [cytosol] + Cobinamide [periplasm] + H2O [cytosol] => ADP [cytosol] + Cobinamide [cytosol] + H+ [cytosol] + Phosphate [cytosol] | several | 3.6.3.33 | btuC [ECABU_c19660] and btuD [ECABU_c19640] and btuF [ECABU_c01720] | -
Cob(1)alamin transport via ABC system (periplasm) | ATP [cytosol] + Cob(I)alamin [periplasm] + H2O [cytosol] => ADP [cytosol] + Cob(I)alamin [cytosol] + H+ [cytosol] + Phosphate [cytosol] | several | 3.6.3.33 | btuC [ECABU_c19660] and btuD [ECABU_c19640] and btuF [ECABU_c01720] | -
CO2 transporter via diffusion (periplasm) | CO2 [periplasm] <=> CO2 [cytosol] | several | - | none (spontaneous) | -
Coprogen transport via ABC system (periplasm) | ATP [cytosol] + Coprogen [periplasm] + H2O [cytosol] => ADP [cytosol] + Coprogen [cytosol] + H+ [cytosol] + Phosphate [cytosol] | several | - | fhuB [ECABU_c01670] and fhuC [ECABU_c01650] and fhuD [ECABU_c01660] | -
L-Cysteinylglycine (Cys-Gly) transport via ABC system (periplasm) | ATP [cytosol] + Cys Gly [periplasm] + H2O [cytosol] => ADP [cytosol] + Cys Gly [cytosol] + H+ [cytosol] + Phosphate [cytosol] | several | - | dppA [ECABU_c39860] and dppB [ECABU_c39850] and dppC [ECABU_c39840] and dppD [ECABU_c39830] and dppF [ECABU_c39820] | -
Choline transport via ABC system (periplasm) | ATP [cytosol] + Choline [periplasm] + H2O [cytosol] => ADP [cytosol] + Choline [cytosol] + H+ [cytosol] + Phosphate [cytosol] | several | - | yehW [ECABU_c24580] and yehX [ECABU_c24590] and yehY [ECABU_c24600] and yehZ [ECABU_c24610] | -
Choline transport via proton symport (periplasm) | Choline [periplasm] + H+ [periplasm] => Choline [cytosol] + H+ [cytosol] | several | - | betT [ECABU_c04100] | -
L-carnitine transport via ABC system (periplasm) | ATP [cytosol] + L-Carnitine [periplasm] + H2O [cytosol] => ADP [cytosol] + L-Carnitine [cytosol] + H+ [cytosol] + Phosphate [cytosol] | several | - | proV [ECABU_c29430] and proW [ECABU_c29440] and proX [ECABU_c29450] | -
L-carnitine outward transport (H+ antiport) | L-Carnitine [periplasm] + H+ [periplasm] <=> L-Carnitine [cytosol] + H+ [cytosol] | several | - | proP [ECABU_c46640] | -
Carnitine/butyrobetaine antiporter (periplasm) | L-Carnitine [periplasm] + Gamma-butyrobetaine [cytosol] => L-Carnitine [cytosol] + Gamma-butyrobetaine [periplasm] | several | - | caiT [ECABU_c00450] | -
Cytidine transport in via proton symport (periplasm) | Cytidine [periplasm] + H+ [periplasm] => Cytidine [cytosol] + H+ [cytosol] | several | - | nupC [ECABU_c27140] or nupG [ECABU_c32520] | -
Cytidine transport in via proton symport (periplasm) | Cytidine [periplasm] + H+ [periplasm] <=> Cytidine [cytosol] + H+ [cytosol] | several | - | xapB [ECABU_c27260] | -
D-lactate transport via proton symport (periplasm) | H+ [periplasm] + D-Lactate [periplasm] <=> H+ [cytosol] + D-Lactate [cytosol] | several | - | glcA [ECABU_c33720] | -
Dihydroxyacetone transport via facilitated diffusion (periplasm) | Dihydroxyacetone [periplasm] <=> Dihydroxyacetone [cytosol] | several | - | - | -
Deoxyadenosine transport in via proton symport (periplasm) | Deoxyadenosine [periplasm] + H+ [periplasm] => Deoxyadenosine [cytosol] + H+ [cytosol] | several | - | nupG [ECABU_c32520] or nupC [ECABU_c27140] | -
D-alanine transport in via proton symport (periplasm) | D-Alanine [periplasm] + H+ [periplasm] => D-Alanine [cytosol] + H+ [cytosol] | several | - | cycA [ECABU_c47780] | -
M-diaminopimelic acid ABC transport (periplasm) | Meso-2,6-Diaminoheptanedioate [periplasm] + ATP [cytosol] + H2O [cytosol] => Meso-2,6-Diaminoheptanedioate [cytosol] + ADP [cytosol] + H+ [cytosol] + Phosphate [cytosol] | several | - | - | -
Cytosine transport in via proton symport (periplasm) | Cytosine [periplasm] + H+ [periplasm] => Cytosine [cytosol] + H+ [cytosol] | several | - | codB [ECABU_c04300] | -
Deoxyinosine transport in via proton symport (periplasm) | Deoxyinosine [periplasm] + H+ [periplasm] => Deoxyinosine [cytosol] + H+ [cytosol] | several | - | nupG [ECABU_c32520] | -
Crotonobetaine transport via ABC system (periplasm) | ATP [cytosol] + Crotonobetaine [periplasm] + H2O [cytosol] => ADP [cytosol] + Crotonobetaine [cytosol] + H+ [cytosol] + Phosphate [cytosol] | several | - | proV [ECABU_c29430] and proW [ECABU_c29440] and proX [ECABU_c29450] | -
Cronobetaine outward transport (H+ antiport) | Crotonobetaine [periplasm] + H+ [periplasm] <=> Crotonobetaine [cytosol] + H+ [cytosol] | several | - | proP [ECABU_c46640] | -
Deoxycytidine transport in via proton symport (periplasm) | Deoxycytidine [periplasm] + H+ [periplasm] => Deoxycytidine [cytosol] + H+ [cytosol] | several | - | nupC [ECABU_c27140] or nupG [ECABU_c32520] | -
2-dehydro-3-deoxy-D-gluconate transport via proton symport, reversible (periplasm) | 2-Dehydro-3-deoxy-D-gluconate [periplasm] + H+ [periplasm] <=> 2-Dehydro-3-deoxy-D-gluconate [cytosol] + H+ [cytosol] | several | - | kdgT [ECABU_c44150] | -
Dimethyl sulfoxide transport via diffusion (periplasm) | Dimethyl sulfoxide [periplasm] <=> Dimethyl sulfoxide [cytosol] | several | - | none (spontaneous) | -
Deoxyguanosine transport in via proton symport (periplasm) | Deoxyguanosine [periplasm] + H+ [periplasm] => Deoxyguanosine [cytosol] + H+ [cytosol] | several | - | nupG [ECABU_c32520] | -
D-serine transport in via proton symport (periplasm) | H+ [periplasm] + D-Serine [periplasm] => H+ [cytosol] + D-Serine [cytosol] | several | - | cycA [ECABU_c47780] | -
Deoxyuridine transport in via proton symport (periplasm) | Deoxyuridine [periplasm] + H+ [periplasm] => Deoxyuridine [cytosol] + H+ [cytosol] | several | - | nupG [ECABU_c32520] or nupC [ECABU_c27140] | -
Ethanolamine transport in via proton symport | Ethanolamine [periplasm] + H+ [periplasm] => Ethanolamine [cytosol] + H+ [cytosol] | several | - | - | -
Ethanesulfonate transport via ABC system (periplasm) | ATP [cytosol] + Ethanesulfonate [periplasm] + H2O [cytosol] => ADP [cytosol] + Ethanesulfonate [cytosol] + H+ [cytosol] + Phosphate [cytosol] | several | - | ssuA [ECABU_c09750] and ssuB [ECABU_c09720] and ssuC [ECABU_c09730] | -
Ethanol reversible transport via diffusion (periplasm) | Ethanol [periplasm] <=> Ethanol [cytosol] | several | - | none (spontaneous) | -
Fructose-6-phosphate transport via phosphate antiport (periplasm) | D-Fructose 6-phosphate [periplasm] + 2 Phosphate [cytosol] => D-Fructose 6-phosphate [cytosol] + 2 Phosphate [periplasm] | several | - | uhpT [ECABU_c41520] | -
Formaldehyde transport via diffusion (periplasm) | Formaldehyde [periplasm] <=> Formaldehyde [cytosol] | several | - | none (spontaneous) | -
D-cysteine uptake via ABC system (periplasm) | ATP [cytosol] + D-Cysteine [periplasm] + H2O [cytosol] => ADP [cytosol] + D-Cysteine [cytosol] + H+ [cytosol] + Phosphate [cytosol] | several | - | - | -
Enterochelin transport (secretion) | Enterochelin [cytosol] + H+ [periplasm] => Enterochelin [periplasm] + H+ [cytosol] | several | - | entS [ECABU_c06410] | -
D-fructuronate transport via proton symport, reversible (periplasm) | D-Fructuronate [periplasm] + H+ [periplasm] <=> D-Fructuronate [cytosol] + H+ [cytosol] | several | - | gntT2 [ECABU_c49580] | -
Fructose transport via PEP:Pyr PTS (f6p generating) (periplasm) | D-Fructose [periplasm] + Phosphoenolpyruvate [cytosol] => D-Fructose 6-phosphate [cytosol] + Pyruvate [cytosol] | several | - | manX [ECABU_c20760] and manY [ECABU_c20770] and manZ [ECABU_c20780] and ptsH [ECABU_c27360] and ptsI [ECABU_c27370] | -
D-fructose transport via PEP:Pyr PTS (periplasm) | D-Fructose [periplasm] + Phosphoenolpyruvate [cytosol] => D-Fructose 1-phosphate [cytosol] + Pyruvate [cytosol] | several | - | fruA [ECABU_c24980] and fruB [ECABU_c25000] and ptsH [ECABU_c27360] and ptsI [ECABU_c27370] | -
L-fucose transport via proton symport (periplasm) | L-Fucose [periplasm] + H+ [periplasm] <=> L-Fucose [cytosol] + H+ [cytosol] | several | - | fucP [ECABU_c30710] | -
Fumarate transport via proton symport (2 H) (periplasm) | Fumarate [periplasm] + 2 H+ [periplasm] => Fumarate [cytosol] + 2 H+ [cytosol] | several | - | dctA [ECABU_c39670] | -
Fumarate transport via proton symport (3 H) (periplasm) | Fumarate [periplasm] + 3 H+ [periplasm] => Fumarate [cytosol] + 3 H+ [cytosol] | several | - | dcuA [ECABU_c46920] or dcuB [ECABU_c46750] or dcuC [ECABU_c06750] | -
D-galactarte transport via proton symport, reversible (periplasm) | D-Galactarate [periplasm] + H+ [periplasm] <=> D-Galactarate [cytosol] + H+ [cytosol] | several | - | gudP [ECABU_c30580] or garP [ECABU_c35400] | -
Galactitol transport via PEP:Pyr PTS (periplasm) | Galactitol [periplasm] + Phosphoenolpyruvate [cytosol] => Galactitol 1-phosphate [cytosol] + Pyruvate [cytosol] | several | - | gatA [ECABU_c24240] and gatB [ECABU_c24230] and gatC [ECABU_c24220] and ptsH [ECABU_c27360] and ptsI [ECABU_c27370] | -
D-galacturonate transport via proton symport, reversible (periplasm) | D-Galacturonate [periplasm] + H+ [periplasm] <=> D-Galacturonate [cytosol] + H+ [cytosol] | several | - | exuT [ECABU_c35120] | -
D-galactose transport via ABC system (periplasm) | ATP [cytosol] + D-Galactose [periplasm] + H2O [cytosol] => ADP [cytosol] + D-Galactose [cytosol] + H+ [cytosol] + Phosphate [cytosol] | several | 3.6.3.17 | (mglA [ECABU_c24790] and mglB [ECABU_c24800] and mglC [ECABU_c24780]) or (yjfF [ECABU_c47970] and ytfQ [ECABU_c47940] and ytfR [ECABU_c47950] and ytfT [ECABU_c47960]) | -
D-galactose transport in via proton symport (periplasm) | D-Galactose [periplasm] + H+ [periplasm] => D-Galactose [cytosol] + H+ [cytosol] | several | - | galP [ECABU_c32300] | -
D-Glucosamine 6-phosphate transport via phosphate antiport (periplasm) | D-Glucosamine 6-phosphate [periplasm] + 2 Phosphate [cytosol] => D-Glucosamine 6-phosphate [cytosol] + 2 Phosphate [periplasm] | several | - | uhpT [ECABU_c41520] | -
D-glucosamine transport via PEP:Pyr PTS (periplasm) | D-Glucosamine [periplasm] + Phosphoenolpyruvate [cytosol] => D-Glucosamine 6-phosphate [cytosol] + Pyruvate [cytosol] | several | - | manX [ECABU_c20760] and manY [ECABU_c20770] and manZ [ECABU_c20780] and ptsH [ECABU_c27360] and ptsI [ECABU_c27370] | -
Sn-glycerol-3-phosphocholine transport via ABC system (periplasm) | ATP [cytosol] + Sn-Glycero-3-phosphocholine [periplasm] + H2O [cytosol] => ADP [cytosol] + Sn-Glycero-3-phosphocholine [cytosol] + H+ [cytosol] + Phosphate [cytosol] | several | - | ugpA [ECABU_c38820] and ugpB [ECABU_c38830] and ugpC [ECABU_c38800] and ugpE [ECABU_c38810] | -
Sn-glycerol-3-phosphoethanolamine transport via ABC system (periplasm) | ATP [cytosol] + Sn-Glycero-3-phosphoethanolamine [periplasm] + H2O [cytosol] => ADP [cytosol] + Sn-Glycero-3-phosphoethanolamine [cytosol] + H+ [cytosol] + Phosphate [cytosol] | several | - | ugpA [ECABU_c38820] and ugpB [ECABU_c38830] and ugpC [ECABU_c38800] and ugpE [ECABU_c38810] | -
Sn-glycerol-3-phosphoglycerol transport via ABC system (periplasm) | ATP [cytosol] + Glycerophosphoglycerol [periplasm] + H2O [cytosol] => ADP [cytosol] + Glycerophosphoglycerol [cytosol] + H+ [cytosol] + Phosphate [cytosol] | several | - | ugpA [ECABU_c38820] and ugpB [ECABU_c38830] and ugpC [ECABU_c38800] and ugpE [ECABU_c38810] | -
D-glucose transport via PEP:Pyr PTS (periplasm) | D-Glucose [periplasm] + Phosphoenolpyruvate [cytosol] => D-Glucose 6-phosphate [cytosol] + Pyruvate [cytosol] | several | - | (crr [ECABU_c27380] and malX [ECABU_c18730] and ptsH [ECABU_c27360] and ptsI [ECABU_c27370]) or (crr [ECABU_c27380] and ECABU_c13150 and ptsH [ECABU_c27360] and ptsI [ECABU_c27370]) or (manX [ECABU_c20760] and manY [ECABU_c20770] and manZ [ECABU_c20780] and ptsH [ECABU_c27360] and ptsI [ECABU_c27370]) | -
Sn-glycerol-3-phosphoethanolamine transport via ABC system (periplasm) | ATP [cytosol] + Sn-Glycero-3-phospho-1-inositol [periplasm] + H2O [cytosol] => ADP [cytosol] + Sn-Glycero-3-phospho-1-inositol [cytosol] + H+ [cytosol] + Phosphate [cytosol] | several | - | ugpA [ECABU_c38820] and ugpB [ECABU_c38830] and ugpC [ECABU_c38800] and ugpE [ECABU_c38810] | -
Sn-glycerol-3-phosphoserine transport via ABC system (periplasm) | ATP [cytosol] + Glycerophosphoserine [periplasm] + H2O [cytosol] => ADP [cytosol] + Glycerophosphoserine [cytosol] + H+ [cytosol] + Phosphate [cytosol] | several | - | ugpA [ECABU_c38820] and ugpB [ECABU_c38830] and ugpC [ECABU_c38800] and ugpE [ECABU_c38810] | -
Glucose-6-phosphate transport via phosphate antiport (periplasm) | D-Glucose 6-phosphate [periplasm] + 2 Phosphate [cytosol] => D-Glucose 6-phosphate [cytosol] + 2 Phosphate [periplasm] | several | - | uhpT [ECABU_c41520] | -
D-glucose transport in via proton symport (periplasm) | D-Glucose [periplasm] + H+ [periplasm] => D-Glucose [cytosol] + H+ [cytosol] | several | - | galP [ECABU_c32300] | -
D-gluconate transport via proton symport, reversible (periplasm) | D-Gluconate [periplasm] + H+ [periplasm] <=> D-Gluconate [cytosol] + H+ [cytosol] | several | - | gntT2 [ECABU_c49580] or gntU [ECABU_c38660] or gntT1 [ECABU_c38360] or idnT [ECABU_c48300] | -
D-galactonate transport via proton symport (periplasm) | D-Galactonate [periplasm] + H+ [periplasm] => D-Galactonate [cytosol] + H+ [cytosol] | several | - | dgoT [ECABU_c41730] | -
D-glucarate transport via proton symport, reversible (periplasm) | D-Glucarate [periplasm] + H+ [periplasm] <=> D-Glucarate [cytosol] + H+ [cytosol] | several | - | garP [ECABU_c35400] or gudP [ECABU_c30580] | -
D-glucuronate transport via proton symport, reversible (periplasm) | D-Glucuronate [periplasm] + H+ [periplasm] <=> D-Glucuronate [cytosol] + H+ [cytosol] | several | - | kdgT [ECABU_c44150] or exuT [ECABU_c35120] | -
D-glucose transport via ABC system (periplasm) | ATP [cytosol] + D-Glucose [periplasm] + H2O [cytosol] => ADP [cytosol] + D-Glucose [cytosol] + H+ [cytosol] + Phosphate [cytosol] | several | 3.6.3.17 | mglA [ECABU_c24790] and mglB [ECABU_c24800] and mglC [ECABU_c24780] | -
Guanine transport in via proton symport (periplasm) | Guanine [periplasm] + H+ [periplasm] => Guanine [cytosol] + H+ [cytosol] | several | - | yicE [ECABU_c41130] | -
Guanine transport via diffusion (periplasm) | Guanine [periplasm] <=> Guanine [cytosol] | several | - | - | -
Glycerol transport via channel (periplasm) | Glycerol [cytosol] <=> Glycerol [periplasm] | several | - | glpF [ECABU_c44330] (can also be spontaneous) | -
Glycine transport in via proton symport (periplasm) | Glycine [periplasm] + H+ [periplasm] => Glycine [cytosol] + H+ [cytosol] | several | - | cycA [ECABU_c47780] | -
Glycine transport in via proton symport (periplasm) | Glycine [periplasm] + H+ [periplasm] <=> Glycine [cytosol] + H+ [cytosol] | several | - | - | -
Glycine transport in via sodium symport (periplasm) | Glycine [periplasm] + Sodium [periplasm] => Glycine [cytosol] + Sodium [cytosol] | several | - | yaaJ [ECABU_c00080] | -
H2O transport via diffusion (periplasm) | H2O [periplasm] <=> H2O [cytosol] | several | - | aqpZ [ECABU_c09160] (can also be spontaneous) | -
H2s transport (periplasm) | Hydrogen sulfide [cytosol] => Hydrogen sulfide [periplasm] | several | - | none (spontaneous) | -
L-glutamine transport via ABC system (periplasm) | ATP [cytosol] + L-Glutamine [periplasm] + H2O [cytosol] => ADP [cytosol] + L-Glutamine [cytosol] + H+ [cytosol] + Phosphate [cytosol] | several | 3.6.3.21 | glnH [ECABU_c08530] and glnP [ECABU_c08520] and glnQ [ECABU_c08510] | -
Hydrogen transport diffusion (periplasm) | Hydrogen [periplasm] <=> Hydrogen [cytosol] | several | - | none (spontaneous) | -
Guanosine transport in via proton symport (periplasm) | Guanosine [periplasm] + H+ [periplasm] => Guanosine [cytosol] + H+ [cytosol] | several | - | nupG [ECABU_c32520] | -
Hexanoate transport via proton symport, reversible (periplasm) | H+ [periplasm] + Hexanoate (n-C6:0) [periplasm] <=> H+ [cytosol] + Hexanoate (n-C6:0) [cytosol] | several | - | atoE [ECABU_c25590] | -
L-histidine transport via ABC system (periplasm) | ATP [cytosol] + H2O [cytosol] + L-Histidine [periplasm] => ADP [cytosol] + H+ [cytosol] + L-Histidine [cytosol] + Phosphate [cytosol] | several | 3.6.3.21 | hisJ [ECABU_c26410] and hisM [ECABU_c26390] and hisP [ECABU_c26380] and hisQ [ECABU_c26400] | -
L-histidine reversible transport via proton symport (periplasm) | H+ [periplasm] + L-Histidine [periplasm] <=> H+ [cytosol] + L-Histidine [cytosol] | several | - | aroP [ECABU_c01170] | -
L-homoserineserine efflux via proton symport | H+ [periplasm] + L-Homoserine [cytosol] => H+ [cytosol] + L-Homoserine [periplasm] | several | - | rhtA [ECABU_c08560] or rhtB [ECABU_c43060] | -
Indole transport via proton symport, reversible (periplasm) | H+ [periplasm] + Indole [periplasm] <=> H+ [cytosol] + Indole [cytosol] | several | - | mtr [ECABU_c35720] | -
Na+/myo-inositol symporter (periplasm) | Myo-Inositol [periplasm] + Sodium [periplasm] => Myo-Inositol [cytosol] + Sodium [cytosol] | several | - | yidK [ECABU_c41640] | -
Inosine transport in via proton symport (periplasm) | H+ [periplasm] + Inosine [periplasm] => H+ [cytosol] + Inosine [cytosol] | several | - | nupG [ECABU_c32520] | -
Inosine transport in via proton symport (periplasm) | H+ [periplasm] + Inosine [periplasm] <=> H+ [cytosol] + Inosine [cytosol] | several | - | xapB [ECABU_c27260] | -
Isethionate transport via ABC system (periplasm) | ATP [cytosol] + H2O [cytosol] + Isethionic acid [periplasm] => ADP [cytosol] + H+ [cytosol] + Isethionic acid [cytosol] + Phosphate [cytosol] | several | - | (tauA [ECABU_c04460] and tauB [ECABU_c04470] and tauC [ECABU_c04480]) or (ssuA [ECABU_c09750] and ssuB [ECABU_c09720] and ssuC [ECABU_c09730]) | -
KDO(2)-lipid IV A transport via ABC system (periplasm) | ATP [cytosol] + H2O [cytosol] + KDO(2)-lipid IV(A) [cytosol] => ADP [cytosol] + H+ [cytosol] + KDO(2)-lipid IV(A) [periplasm] + Phosphate [cytosol] | several | - | msbA [ECABU_c09530] | -
Hypoxanthine transport (periplasm) | Hypoxanthine [periplasm] <=> Hypoxanthine [cytosol] | several | - | - | -
L-glutamate transport via ABC system (periplasm) | ATP [cytosol] + L-Glutamate [periplasm] + H2O [cytosol] => ADP [cytosol] + L-Glutamate [cytosol] + H+ [cytosol] + Phosphate [cytosol] | several | 3.6.3.21 | gltI [ECABU_c07020] and gltJ [ECABU_c07010] and gltK [ECABU_c07000] and gltL [ECABU_c06990] | -
4-aminobutyrate/glutamate antiport (periplasm) | 4-Aminobutanoate [cytosol] + L-Glutamate [periplasm] <=> 4-Aminobutanoate [periplasm] + L-Glutamate [cytosol] | several | - | gadC [ECABU_c17250] | -
4-aminobutyrate transport in via proton symport (periplasm) | 4-Aminobutanoate [periplasm] + H+ [periplasm] => 4-Aminobutanoate [cytosol] + H+ [cytosol] | several | - | gabP [ECABU_c29260] | -
L-glutamate transport via proton symport, reversible (periplasm) | L-Glutamate [periplasm] + H+ [periplasm] <=> L-Glutamate [cytosol] + H+ [cytosol] | several | - | gltP [ECABU_c46220] | -
L-lactate reversible transport via proton symport (periplasm) | H+ [periplasm] + L-Lactate [periplasm] <=> H+ [cytosol] + L-Lactate [cytosol] | several | - | glcA [ECABU_c33720] | -
Na+/glutamate symport (periplasm) | L-Glutamate [periplasm] + Sodium [periplasm] => L-Glutamate [cytosol] + Sodium [cytosol] | several | - | gltS [ECABU_c41120] | -
L-idonate transport via proton symport, reversible (periplasm) | H+ [periplasm] + L-Idonate [periplasm] <=> H+ [cytosol] + L-Idonate [cytosol] | several | 3.6.3 | idnT [ECABU_c48300] | -
L-alanyl-D-glutamate transport in via proton symport (periplasm) | L-alanine-D-glutamate [periplasm] + H+ [periplasm] => L-alanine-D-glutamate [cytosol] + H+ [cytosol] | several | - | tppB [ECABU_c18870] or yhiP [ECABU_c39280] or yjdL [ECABU_c46840] or ybgH [ECABU_c07550] | -
L-isoleucine transport via ABC system (periplasm) | ATP [cytosol] + H2O [cytosol] + L-Isoleucine [periplasm] => ADP [cytosol] + H+ [cytosol] + L-Isoleucine [cytosol] + Phosphate [cytosol] | several | - | livF [ECABU_c38840] and livG [ECABU_c38850] and livH [ECABU_c38870] and livJ [ECABU_c38900] and livM [ECABU_c38860] | -
L-isoleucine reversible transport via proton symport (periplasm) | H+ [periplasm] + L-Isoleucine [periplasm] <=> H+ [cytosol] + L-Isoleucine [cytosol] | several | - | brnQ [ECABU_c04790] | -
L-alanyl-L-glutamate transport in via proton symport (periplasm) | L-alanine-L-glutamate [periplasm] + H+ [periplasm] => L-alanine-L-glutamate [cytosol] + H+ [cytosol] | several | - | tppB [ECABU_c18870] or yhiP [ECABU_c39280] or yjdL [ECABU_c46840] or ybgH [ECABU_c07550] | -
Glyceraldehyde facilitated diffusion (periplasm) | D-Glyceraldehyde [periplasm] <=> D-Glyceraldehyde [cytosol] | several | - | glpF [ECABU_c44330] | -
L-leucine transport via ABC system (periplasm) | ATP [cytosol] + H2O [cytosol] + L-Leucine [periplasm] => ADP [cytosol] + H+ [cytosol] + L-Leucine [cytosol] + Phosphate [cytosol] | several | - | (livF [ECABU_c38840] and livG [ECABU_c38850] and livH [ECABU_c38870] and livJ [ECABU_c38900] and livM [ECABU_c38860]) or (livF [ECABU_c38840] and livG [ECABU_c38850] and livH [ECABU_c38870] and livK [ECABU_c38880] and livM [ECABU_c38860]) | -
L-leucine reversible transport via proton symport (periplasm) | H+ [periplasm] + L-Leucine [periplasm] <=> H+ [cytosol] + L-Leucine [cytosol] | several | - | brnQ [ECABU_c04790] | -
Glycine betaine transport via ABC system (periplasm) | ATP [cytosol] + Glycine betaine [periplasm] + H2O [cytosol] => ADP [cytosol] + Glycine betaine [cytosol] + H+ [cytosol] + Phosphate [cytosol] | several | - | yehW [ECABU_c24580] and yehX [ECABU_c24590] and yehY [ECABU_c24600] and yehZ [ECABU_c24610] | -